Reaction: peptidylproline (omega=180) residue = peptidylproline (omega=0) residue
Mass and charge balanced.
Compounds:
- peptidylproline (omega=180) residue (MNXM729005; chebi:83834), C6H7NO2*2, charge 0, SMILES [*]C(=O)[C@@H]1CCCN1C([*])=O
- peptidylproline (omega=0) residue (MNXM729007; chebi:83833), C6H7NO2*2, charge 0, SMILES [*]C(=O)[C@@H]1CCCN1C([*])=O

The same reaction in each source database:
- ModelSEED: Peptidylproline (omega=180) = Peptidylproline (omega=0)

Names: Peptidylproline cis-trans-isomerase; Cyclophilin; PPIase; Peptidylprolyl cis-trans isomerase; Peptidylprolyl isomerase; R04273; cyclophilin [misleading, see comments]; peptide bond isomerase; peptidyl-prolyl cis-trans isomerase; peptidylproline cis-trans-isomerase; peptidylprolyl isomerase; PEPTIDYLPROLYL-ISOMERASE-RXN.p; PEPTIDYLPROLYL-ISOMERASE-RXN.d; PEPTIDYLPROLYL-ISOMERASE-RXN.m; PEPTIDYLPROLYL-ISOMERASE-RXN.n; PEPTIDYLPROLYL-ISOMERASE-RXN.e; PEPTIDYLPROLYL-ISOMERASE-RXN.w
EC numbers: 5.2.1.8 (peptidylprolyl isomerase)
Source identifiers: ModelSEED rxn06633, ModelSEED rxn20517, ModelSEED rxn28055, ModelSEED rxn28056, ModelSEED rxn28057, ModelSEED rxn38248, ModelSEED rxn38249
MetaNetX MNXR148629
